RHEA:28038: ribonucleoside-diphosphate reductase

Enzyme classification: EC 1.17.4.1, ribonucleoside-diphosphate reductase
Equation: dCDP + [thioredoxin]-disulfide + H2O = CDP + [thioredoxin]-dithiol
Left side:
- dCDP [dCDP(3−)]: CHEBI:58593; formula C9H12N3O10P2, charge -3; SMILES Nc1ccn([C@H]2C[C@H](O)[C@@H](COP(=O)([O-])OP(=O)([O-])[O-])O2)c(=O)n1
- [thioredoxin]-disulfide: GENERIC:10700; reactive part L-cystine residue (CHEBI:50058, position n/n+3)
- H2O [water]: CHEBI:15377; formula H2O, charge 0; SMILES O
Right side:
- CDP [CDP(3−)]: CHEBI:58069; formula C9H12N3O11P2, charge -3; SMILES Nc1ccn([C@@H]2O[C@H](COP(=O)([O-])OP(=O)([O-])[O-])[C@@H](O)[C@H]2O)c(=O)n1
- [thioredoxin]-dithiol: GENERIC:10698; reactive part L-cysteine residue (CHEBI:29950, position n); reactive part L-cysteine residue (CHEBI:29950, position n+3)
Reaction SMILES (left to right): [H][C@]1(COP(=O)([O-])OP(=O)([O-])[O-])O[C@@]([H])(N2C=CC(N)=NC2=O)C[C@@H]1O.*N[C@@H](CSSC[C@H](N*)C(*)=O)C(*)=O.[H]O[H]>>NC1=NC(=O)N([C@@H]2O[C@H](COP(=O)([O-])OP(=O)([O-])[O-])[C@@H](O)[C@H]2O)C=C1.*N[C@@H](CS)C(*)=O.*N[C@@H](CS)C(*)=O
Status: approved, chemically balanced.
Gene Ontology function: GO:0004748 ribonucleoside-diphosphate reductase activity, thioredoxin disulfide as acceptor
Cross-references: EcoCyc CDPREDUCT-RXN; MetaCyc CDPREDUCT-RXN; KEGG R02024
Specific form of: a 2'-deoxyribonucleoside 5'-diphosphate + [thioredoxin]-disulfide + H2O = a ribonucleoside 5'-diphosphate + [thioredoxin]-dithiol (RHEA:23252)

Enzymes curated in Swiss-Prot (15 proteins, 8 organisms):
- Homo sapiens (Human): RRM1, Ribonucleoside-diphosphate reductase large subunit (P23921; physiological direction right-to-left; experimental; PMID:12615712, PMID:16376858, PMID:21336276, PMID:25237103, PMID:29460780); RRM2, Ribonucleoside-diphosphate reductase subunit M2 (P31350; physiological direction right-to-left; experimental; PMID:11517226, PMID:12615712, PMID:16376858, PMID:21336276); RRM2B, Ribonucleoside-diphosphate reductase subunit M2 B (Q7LG56; physiological direction right-to-left; experimental; PMID:11517226, PMID:12615712, PMID:16376858)
- Mus musculus (Mouse): Rrm1, Ribonucleoside-diphosphate reductase large subunit (P07742; physiological direction right-to-left; experimental; PMID:11517226, PMID:19176520); Rrm2, Ribonucleoside-diphosphate reductase subunit M2 (P11157; physiological direction right-to-left; experimental; PMID:11517226); Rrm2b, Ribonucleoside-diphosphate reductase subunit M2 B (Q6PEE3; physiological direction right-to-left; experimental; PMID:11517226, PMID:12858174)
- Trypanosoma brucei brucei: RNR1, Ribonucleoside-diphosphate reductase large subunit (O15909; physiological direction right-to-left; experimental; PMID:9192674)
- Danio rerio (Zebrafish) (Brachydanio rerio): rrm1, Ribonucleoside-diphosphate reductase large subunit (P79732; physiological direction right-to-left; by similarity); rrm2, Ribonucleoside-diphosphate reductase subunit M2 (P79733; physiological direction right-to-left; by similarity)
- Macaca fascicularis (Crab-eating macaque) (Cynomolgus monkey): RRM2B, Ribonucleoside-diphosphate reductase subunit M2 B (Q4R741; physiological direction right-to-left; by similarity); RRM2, Ribonucleoside-diphosphate reductase subunit M2 (Q4R7Q7; physiological direction right-to-left; by similarity)
- Mesocricetus auratus (Golden hamster): RRM2, Ribonucleoside-diphosphate reductase subunit M2 (Q60561; physiological direction right-to-left; by similarity)
- Pongo abelii (Sumatran orangutan) (Pongo pygmaeus abelii): RRM1, Ribonucleoside-diphosphate reductase large subunit (Q5R919; physiological direction right-to-left; by similarity); RRM2B, Ribonucleoside-diphosphate reductase subunit M2 B (Q5R9G0; physiological direction right-to-left; by similarity)
- Rattus norvegicus (Rat): Rrm2, Ribonucleoside-diphosphate reductase subunit M2 (Q4KLN6; physiological direction right-to-left; by similarity)

Literature: PMID:16376858
